DAF-16 Defense Response pathway C. elegans Intestine
Organism: Caenorhabditis elegans
Type: Gene Ontology causal activity model

Activities in causal order:
1. RNA polymerase II transcription regulatory region sequence-specific DNA binding, enabled by daf-16 [direct assay: PMID 19506556]
   RO:0002400: mRNA 3'-UTR binding [PMID 19506556]
   part of: defense response to Gram-negative bacterium [PMID 19454349]
   directly regulates step 2 (natc-1 protein-N-terminal amino-acid acetyltransferase activity) [mutant phenotype: PMID 25330323]
2. protein-N-terminal amino-acid acetyltransferase activity, enabled by natc-1 [biological aspect of ancestor, sequence similarity: GO_REF:0000033, PMID 25330323]
3. mRNA 3'-UTR binding, enabled by pie-1 [biological aspect of ancestor: GO_REF:0000033]

Gene products: daf-16, natc-1, pie-1